Guard Cell Abscisic Acid Signaling (SBML model, repository sybila/bn-ck-analysis) (part 2 of 2)

Publication: PMID 16968132

Plants both lose water and take in carbon dioxide through microscopic stomatal pores, each of which is regulated by a surrounding pair of guard cells. During drought, the plant hormone abscisic acid (ABA) inhibits stomatal opening and promotes stomatal closure, thereby promoting water conservation. Dozens of cellular components have been identified to function in ABA regulation of guard cell volume and thus of stomatal aperture, but a dynamic description is still not available for this complex process. Here we synthesize experimental results into a consistent guard cell signal transduction network for ABA-induced stomatal closure, and develop a dynamic model of this process. Our model captures the regulation of more than 40 identified network components, and accords well with previous experimental results at both the pathway and whole-cell physiological level. By simulating gene disruptions and pharmacological interventions we find that the network is robust against a significant fraction of possible perturbations. Our analysis reveals the novel predictions that the disruption of membrane depolarizability, anion efflux, actin cytoskeleton reorganization, cytosolic pH increase, the phosphatidic acid pathway, or K(+) efflux through slowly activating K(+) channels at the plasma membrane lead to the strongest reduction in ABA responsiveness. Initial experimental analysis assessing ABA-induced stomatal closure in the presence of cytosolic pH clamp imposed by the weak acid butyrate is consistent with model prediction. Simulations of stomatal response as derived from our model provide an efficient tool for the identification of candidate manipulations that have the best chance of conferring increased drought stress tolerance and for the prioritization of future wet bench analyses. Our method can be readily applied to other biological signaling networks to identify key regulatory components in systems where quantitative information is limited.

- PA: symbol S_32; in cytosol; initial 0; levels 0-1. Phosphatidic acid PubChem ID:
- GPA1: symbol S_33; in cytosol; initial 0; levels 0-1. Guanine nucleotide-binding protein alpha-1 subunit [Arabidopsis thaliana(thale cress)]
- Closure: symbol S_34; in cytosol; initial 0; levels 0-1. Represents closure of stomatal pores [1].
- AGB1: symbol S_35; in cytosol; initial 0; levels 0-1. Heterotrimeric G protein b component Also known as: Guanine nucleotide-binding protein subunit beta UniProt ID: P49177
- Depolar: symbol S_36; in cytosol; initial 0; levels 0-1. Plasma membrane depolarization [1].
- NO: symbol S_37; in cytosol; initial 0; levels 0-1. Nitric Oxide PubChem ID: 145068 Mole
- KAP: symbol S_38; in cytosol; initial 0; levels 0-1. K+ efflux through rapidly activating K+ channels (AP channels) at the plasma membrane. The K+ AP current is a transient K
- CaIM: symbol S_39; in cytosol; initial 0; levels 0-1. Represents Ca2+ influx across the plasma membrane [1].
- S1P: symbol S_40; in cytosol; initial 0; levels 0-1. Sphingosine-1-phosphate PubChem ID: 5283560
- OST1: symbol S_41; in cytosol; initial 0; levels 0-1. Protein Kinase Open Stomata 1 UniProt ID: Q940H6 Gene Name: OST1
- cADPR: symbol S_42; in cytosol; initial 0; levels 0-1. Cyclic ADP-ribose PubChem ID: 123847
- ROS: symbol S_44; in cytosol; initial 0; levels 0-1. Represents reactive oxygen intermediaries/species.

Logical rules
- RCN1: level 1 if S_43 = 1; otherwise 0
   inputs: ABA (activates)
   RCN1 activates ABA [1].
- Ca2_c: level 1 if S_39 = 1 and not (S_9 = 1) or S_18 = 1 and not (S_9 = 1); otherwise 0
   inputs: CaIM (activates), Ca2_ATPase (inhibits), CIS (activates)
   CaIM and CIS activate Ca2+ influx from the cytosol, while Ca2+ ATPase inhibits Ca2+ influx and is dominant over both positive regulators [1].
- PEPC: level 1 if not (S_43 = 1); otherwise 0
   inputs: ABA (inhibits)
   ABA inhibits PEPC [1].
- InsP3: level 1 if S_13 = 1; otherwise 0
   inputs: PLC (activates)
   PLC activates InsP3 [1].
- InsPK: level 1 if S_43 = 1; otherwise 0
   inputs: ABA (activates)
   ABA activates InsPK [1].
- HTPase: level 1 if not (S_3 = 1 or S_44 = 1 or S_24 = 1); otherwise 0
   inputs: pH (inhibits), ROS (inhibits), Ca2_c (inhibits)
   Ca2+, pH and ROS each inhibit HTPase [1].
- ADPRc: level 1 if S_37 = 1; otherwise 0
   inputs: NO (activates)
   NO activates of ADPRc [1].
- Ca2_ATPase: level 1 if S_3 = 1; otherwise 0
   inputs: Ca2_c (activates)
   Ca2+ activates Ca2+ ATPase [1].
- ROP2: level 1 if S_32 = 1; otherwise 0
   inputs: PA (activates)
   PA promotes ROP2 [1].
- RAC1: level 1 if not (S_43 = 1 or S_29 = 1); otherwise 0
   inputs: ABA (inhibits), ABI1 (inhibits)
   ABA and ABI1 inhibit RAC1 [1].
- KEV: level 1 if S_3 = 1; otherwise 0
   inputs: Ca2_c (activates)
   Ca2+ activates KEV [1].
- PLC: level 1 if S_43 = 1 and S_3 = 1; otherwise 0
   inputs: ABA (activates), Ca2_c (activates)
   PLC activation requires both ABA and Ca2+ [1].
- Malate: level 1 if S_4 = 1 and not (S_43 = 1 or S_26 = 1); otherwise 0
   inputs: AnionEM (inhibits), ABA (inhibits), PEPC (activates)
   Malate is activated by PEPC and inhibited by ABA and AnionEM. Both inhibitors are dominant over PEPC [1].
- NOS: level 1 if S_3 = 1; otherwise 0
   inputs: Ca2_c (activates)
- SphK: level 1 if S_43 = 1; otherwise 0
   inputs: ABA (activates)
   ABA activates SphK [1,2].
- CIS: level 1 if S_5 = 1 and S_20 = 1 or S_23 = 1 and S_42 = 1; otherwise 0
   inputs: InsP6 (activates), cGMP (activates), cADPR (activates), InsP3 (activates)
   The presence of both cADPR and cGMP can activate CIS, or the presence of both InsP3 and InsP6 can activate CIS [1].
- NIA12: level 1 if S_1 = 1; otherwise 0
   inputs: RCN1 (activates)
   NIA12 is activated by RCN1 [1].
- InsP6: level 1 if S_6 = 1; otherwise 0
   inputs: InsPK (activates)
   InsPK activates InsP6 [1].
- KOUT: level 1 if S_36 = 1 and not (S_44 = 1 and S_37 = 1) or S_24 = 1 and S_36 = 1; otherwise 0
   inputs: NO (activates), pH (activates), ROS (inhibits), Depolar (activates)
   KOUT has two activators: pH and depolarization. pH requires depolarization to activate KOUT. ROS and NO are inhibitors of KOUT but are overcome if both KOUT and pH are active [1].
- GC: level 1 if S_37 = 1; otherwise 0
   inputs: NO (activates)
   NO activates GC [1].
- cGMP: level 1 if S_22 = 1; otherwise 0
   inputs: GC (activates)
   GC activates cGMP [1].
- pH: level 1 if S_43 = 1; otherwise 0
   inputs: ABA (activates)
   ABA activates pH [1].
- Atrboh: level 1 if S_41 = 1 and S_10 = 1 and S_24 = 1 and not (S_29 = 1); otherwise 0
   inputs: ROP2 (activates), pH (activates), ABI1 (inhibits), OST1 (activates)
   OST1, pH, and ROP2 are all required to activate Atrboh. ABI1 inhibits atrboh and is dominant over all activators [1].
- AnionEM: level 1 if S_3 = 1 and (not (S_29 = 1) or S_24 = 1) or S_24 = 1 and (S_3 = 1 or not (S_29 = 1)); otherwise 0
   inputs: pH (activates), Ca2_c (activates), ABI1 (inhibits)
   Ca2+c and pH activates anionEM, while ABI1 inhibits anionEM. If ABI1 is present, both positive regulators (cytosolic Ca2+ and cytosolic pH) are required to activate the anion efflux; if ABI1 is not present, only one positive regulator is required to activate the anion efflux [1].
- ROP10: level 1 if S_2 = 1; otherwise 0
   inputs: ERA1 (activates)
   ERA1 promotes ROP10 [1].
- ABI1: level 1 if S_24 = 1 and not (S_44 = 1 or S_32 = 1); otherwise 0
   inputs: pH (activates), PA (inhibits), ROS (inhibits)
   The activation of ABI1 requires an increase in cytosolic pH. PA and ROS are both negative regulators of ABI1 and are dominant over pH [1].
- PLD: level 1 if S_33 = 1; otherwise 0
   inputs: GPA1 (activates)
   GPA1 activates PLD [1].
- Actin: level 1 if S_3 = 1 or not (S_3 = 1 or S_11 = 1); otherwise 0
   inputs: Ca2_c (activates), RAC1 (inhibits)
   Ca2+c promotes actin reorganization, while RAC1 inhibits actin reorganization and is dominant over the activity of Ca2+c [1].
- PA: level 1 if S_30 = 1; otherwise 0
   inputs: PLD (activates)
   Phospholipase D activtes phosphatidic acid (PA) [1].
- GPA1: level 1 if S_40 = 1 and S_35 = 1 or S_35 = 1 and not (S_28 = 1); otherwise 0
   inputs: S1P (activates), AGB1 (activates), GCR1 (inhibits)
   GPA1 can be activated by the presence of AGB1, or AGB1 and S1P in the presence of GCR1. GCR1 is a negative regulator of GPA1 and is dominant over AGB1 when it is the only positive regulator present [1].
- Closure: level 1 if S_38 = 1 and S_31 = 1 and S_26 = 1 and not (S_15 = 1) or S_21 = 1 and S_26 = 1 and S_31 = 1 and not (S_15 = 1); otherwise 0
   inputs: KOUT (activates), AnionEM (activates), Actin (activates), Malate (inhibits), KAP (activates)
   AnionEM and actin can activate stomatal closure in the presence of K+ flux in or out of the cell. Malate is a negative regulator of closure and is dominant over all activators [1].
- AGB1: level 1 if S_33 = 1; otherwise 0
   inputs: GPA1 (activates)
   GPA1 activates AGB1 [1].
- Depolar: level 1 if S_21 = 1 and not (S_26 = 1) and not (S_7 = 1) and not (S_3 = 1) and not (S_12 = 1) or S_12 = 1 or S_7 = 1 and not (S_21 = 1) and not (S_26 = 1) and not (S_3 = 1) and not (S_12 = 1) or S_3 = 1 or S_26 = 1 or not (S_21 = 1 or S_26 = 1 or S_7 = 1 or S_3 = 1 or S_12 = 1); otherwise 0
   inputs: KOUT (dual effect), AnionEM (dual effect), HTPase (dual effect), Ca2_c (dual effect), KEV (dual effect)
   Here, K+ release from the vacuole to the cytosol and anion efflux and calcium influx across the plasma membrane are modeled as positive regulators of depolarization, and plasma membrane H+ ATPase and outwardly rectifying K+ efflux at the membrane as negative regulators of the depolarization process [1].
- NO: level 1 if S_16 = 1 and S_19 = 1; otherwise 0
   inputs: NOS (activates), NIA12 (activates)
   NO and NIA are both required for activation of NO [1].
- KAP: level 1 if S_36 = 1 and not (S_3 = 1 and S_24 = 1); otherwise 0
   inputs: pH (activates), Ca2_c (inhibits), Depolar (activates)
   KAP is activated by depolarization but inhibited by Ca2+ and pH [1].
- CaIM: level 1 if S_14 = 1 and not (S_2 = 1) and not (S_36 = 1) or S_44 = 1 and not (S_36 = 1) or S_2 = 1 and not (S_14 = 1) and not (S_36 = 1) or not (S_2 = 1 or S_44 = 1 or S_14 = 1 or S_36 = 1); otherwise 0
   inputs: ERA1 (dual effect), ROS (activates), ABH1 (dual effect), Depolar (inhibits)
   CaIM is activated by ROS or the absence of ERA1 or the absence of ABH1. Depolarization is a negative regulator and is dominant over all regulators [1].
- S1P: level 1 if S_17 = 1; otherwise 0
   inputs: SphK (activates)
   SphK produces S1P [1].
- OST1: level 1 if S_43 = 1; otherwise 0
   inputs: ABA (activates)
   ABA activates OST1 [1].
- cADPR: level 1 if S_8 = 1; otherwise 0
   inputs: ADPRc (activates)
   ADPRc activates cADPR [1].
- ROS: level 1 if S_25 = 1; otherwise 0
   inputs: Atrboh (activates)
   Atrboh activates ROS [1].